acyl carrier protein activation (MetaCyc pathway; reactions matched in BKMS-react)

1. all apo-acyl carrier proteins + coenzyme A = adenosine 3,5'-bisphosphate + all holo-acyl carrier proteins + H+
   enzyme: holo-[acyl-carrier-protein] synthase (EC 2.7.8.7) [Homo sapiens AASDHPPT; Mus musculus Aasdhppt; Saccharomyces cerevisiae S288C LYS5, PPT2; Escherichia coli K-12 acpS, acpT; Bacillus subtilis subsp. subtilis str. 168 acpS, sfp]
   note: natural substrates, generic, protein
   ids: MetaCyc HOLO-ACP-SYNTH-RXN
Gene names in square brackets are Swiss-Prot proteins with that EC number.